Pathway figure: Apoptosis- and ferroptosis-inducing activities of 1
Paper: Agapanthussaponin A from the Underground Parts of Agapanthus africanus Induces Apoptosis and Ferroptosis in Human Small-Cell Lung Cancer Cells. Tomoki Iguchi, et al. Molecules. 2025 Aug;30(15). PMC12348243, F15
Text mining of the figure suggests these Homo sapiens genes: TFRC, SLC7A11, KEAP1, GABPA, NFE2L2, HMOX1, GPX4, WARS1

Caption: Summary of apoptosis- and ferroptosis-inducing activities of 1. Compound 1 induces apoptosis in SBC-3 cells via the mitochondrial pathway, involving cell cycle arrest at the G2/M phase in SBC-3 cells. Additionally, 1 also induces ferroptosis in SBC-3 cells, accompanied by upregulation of transferrin, CD71, Nrf2, and HO-1 expression; downregulation of Keap1, xCT, and GPX4 expression; and accumulation of cellular Fe2+, hydroxyl radicals, and lipid peroxides
